MRE11: pathway-derived functional interactions
Reactome functional interaction network. Organism: Homo sapiens.

- MRE11 acts on [activation, same complex, shared input] DCLRE1C, H2AX.
- MRE11 acts on [activation] FANCD2, IRF3, SMC1A, SMC3, TBK1, TRIM28, XRCC4.
- MRE11 acts on [catalysis, shared input] RPS27A, SUMO1, SUMO2, UBA52, UBB, UBC, UBE2I.
- MRE11 acts on [catalysis] EYA1, EYA2, SPO11, TP53.
- MRE11 acts on and is acted on by [activation, catalysis, same complex, shared input] CHEK2.
- MRE11 acts on and is acted on by [catalysis] EYA3.
- MRE11 acts on and is inhibited (-) by [activation, inhibition] NLRC3, TREX1.
- MRE11 is acted on by [activation, same complex, shared input] ATM, UBE2N.
- MRE11 is acted on by [catalysis, same complex, shared input] BLM, RMI1, RMI2, TOP3A.
- MRE11 is acted on by [catalysis] EME1, ERCC1, ERCC4, GEN1, MUS81, PPP5C, RNF4, RTEL1, SLX1A, SLX4, SPIDR.
- MRE11 is functionally linked, without direction, to [same complex, same reaction, shared input] FIGNL1, FIRRM.
- MRE11 is functionally linked, without direction, to [same complex, shared input] ABRAXAS1, APBB1, ATR, ATRIP, BABAM1, BABAM2, BARD1, BRCA1, BRCC3, BRIP1, CDK2, CHEK1, CLSPN, DNA2, EXO1, FEN1, H3-4, H4C1, HERC2, HUS1, KAT5, KDM4A, KDM4B, LIG3, MAPK8, MDC1, NBN, NSD2, PALB2, PARP1, PAXIP1, PIAS4, POLQ, RAD1, RAD17, RAD50, RAD51, RAD51AP1, RAD51B, RAD51C, RAD51D, RAD9A, RAD9B, RBBP8, RFC2, RFC3, RFC4, RFC5, RHNO1, RIF1, RNF168, RNF8, RPA1, RPA2, RPA3, SEM1, TERF2, TERF2IP, TIMELESS, TIPIN, TOPBP1, TP53BP1, UBE2V2, UIMC1, WRN, XRCC1, XRCC2, XRCC3.
- MRE11 is functionally linked, without direction, to [same reaction, shared input] XRCC5, XRCC6.
- MRE11 is functionally linked, without direction, to [same reaction] DDX41, IFI16, PRKDC, STING1.
- MRE11 is functionally linked, without direction, to [shared input] CTBP1.
- MRE11 is inhibited by (-) [inhibition, same complex, shared input] BRCA2, RAD52.